Reaction catalysed:
- all-trans-lycopene + dimethylallyl diphosphate + A + H2O = nonaflavuxanthin + AH2 + diphosphate
- nonaflavuxanthin + dimethylallyl diphosphate + A + H2O = flavuxanthin + AH2 + diphosphate
Rhea reactions: all-trans-lycopene + dimethylallyl diphosphate + A + H2O = nonaflavuxanthin + AH2 + diphosphate (RHEA:56124); nonaflavuxanthin + dimethylallyl diphosphate + A + H2O = flavuxanthin + AH2 + diphosphate (RHEA:56128)
Pathways recorded on its proteins:
- Carotenoid biosynthesis (2)

Swiss-Prot proteins (2 in 2 organisms):
- Corynebacterium glutamicum (Brevibacterium saccharolyticum): crtEb (Q93QX2)
- Corynebacterium glutamicum (strain ATCC 13032 / DSM 20300 / JCM 1318 / BCRC 11384 / CCUG 27702 / LMG 3730 / NBRC 12168 / NCIMB 10025 / NRRL B-2784 / 534): crtEb (Q8NSP8)

This is EC 2.5.1.149, lycopene elongase/hydratase (flavuxanthin-forming).
Class: Transferases (EC 2.-.-.-) > Transferring alkyl or aryl groups, other than methyl groups (EC 2.5.-.-) > Transferring alkyl or aryl groups, other than methyl groups (EC 2.5.1.-)
Comments:
- The enzyme, characterized from the bacterium Corynebacterium glutamicum, is bifunctional.
- It catalyzes the elongation of the C40 carotenoid all-trans-lycopene by attaching an isoprene unit at C-2, as well as the hydroxylation of the new isoprene unit.
- The enzyme acts at both ends of the substrate, forming the C50 carotenoid flavuxanthin via the C45 intermediate nonaflavuxanthin. cf. EC 2.5.1.150.
